MNXR183741: reaction in the MetaNetX namespace

Reaction: NADP(+) (MNXM5) + ferribactin (MNXM727040) + O2 (MNXM735438) = NADPH (MNXM738702) + Pyoverdine I (MNXM740312) + H2O (WATER)
Not balanced or not checked.
Compounds:
- NADP(+) (MNXM5; chebi:58349), C21H25N7O17P3, charge -3, SMILES NC(=O)C1=CC=C[N+]([C@@H]2O[C@H](COP(=O)([O-])OP(=O)([O-])OC[C@H]3O[C@@H](N4C=NC5=C4N=CN=C5N)[C@H](OP(=O)([O-])[O-])[C@@H]3O)[C@@H](O)[C@H]2O)=C1
- ferribactin (MNXM727040; metacycM:CPD-12098), C56H91N18O21, charge 1, SMILES CC(O)[C@@H]1NC(=O)[C@H](CCCN(O)C=O)NC(=O)[C@@H](NC(=O)[C@H](CCCN(O)C=O)NC(=O)[C@H](CO)NC(=O)[C@H](CCCNC(N)=[NH2+])NC(=O)[C@H](CO)NC(=O)[C@@H]2CCN=C(C(CC3=CC=C(O)C=C3)NC(=O)CC[C@H]([NH3+])C(=O)[O-])N2)CCCCNC(=O)[C@H](C(C)O)NC1=O
- O2 (MNXM735438; chebi:15379), O2, charge 0, SMILES O=O
- NADPH (MNXM738702; chebi:57783), C21H26N7O17P3, charge -4, SMILES NC(=O)C1=CN([C@@H]2O[C@H](COP(=O)([O-])OP(=O)([O-])OC[C@H]3O[C@@H](N4C=NC5=C4N=CN=C5N)[C@H](OP(=O)([O-])[O-])[C@@H]3O)[C@@H](O)[C@H]2O)C=CC1
- Pyoverdine I (MNXM740312; chebi:80048), C55H83N17O22, charge 0, SMILES C[C@@H](O)[C@@H]1NC(=O)[C@H](CCCN(O)C=O)NC(=O)[C@@H](NC(=O)[C@H](CCCN(O)C=O)NC(=O)[C@@H](CO)NC(=O)[C@H](CCCNC(=N)N)NC(=O)[C@@H](CO)NC(=O)[C@@H]2CCN=C3C(NC(=O)CCC(=O)O)=CC4=C(C=C(O)C(O)=C4)N32)CCCCNC(=O)[C@H]([C@@H](C)O)NC1=O
- H2O (WATER; mnx:WATER), H2O, charge 0, SMILES [H]O[H]

The same reaction in each source database:
- ModelSEED rxn40919: NADP + O2 + ferribactin = H2O + NADPH + H+ + Pyoverdine I
